quinoxyfen
organism not stated, Comparative Toxicogenomics Database, MeSH C470613

Quinoxyfen affects the expression of:
- PLAUR, SERPINE1 (PMID 21788198)

Quinoxyfen results in decreased expression of:
- CCL2 (PMID 21788198)
